MNXR205925: reaction in the MetaNetX namespace

Reaction: 1-Dihomo-Linolenoylglycerophosphocholine (20:3, Delta 8, 11, 14), Lysopc A C20:3 + cholesterol ester = Phosphatidylcholine + cholesterol
Not balanced or not checked.
Compounds:
- 1-Dihomo-Linolenoylglycerophosphocholine (20:3, Delta 8, 11, 14), Lysopc A C20:3 (MNXM1560708; vmhM:pcholn203_hs), C28H53NO7P, charge 1, SMILES CCCCCC=CCC=CCC=CCCCCCCC(=O)OCC(O)COP(=O)(O)OCC[N+](C)(C)C
- cholesterol ester (MNXM1564118; vmhM:xolest2_hs), C28H45O2*, charge 0, SMILES [*]C(=O)O[C@H]1CC[C@@]2(C)C(=CC[C@H]3[C@@H]4CC[C@H]([C@H](C)CCCC(C)C)[C@@]4(C)CC[C@@H]32)C1
- Phosphatidylcholine (MNXM1564056; vmhM:pchol_hs), C10H18NO8P*2, charge 0, SMILES [*]C(=O)OCC(COP(=O)([O-])OCC[N+](C)(C)C)OC([*])=O
- cholesterol (MNXM726122; chebi:16113), C27H46O, charge 0, SMILES CC(C)CCC[C@@H](C)[C@H]1CC[C@H]2[C@@H]3CC=C4C[C@@H](O)CC[C@]4(C)[C@H]3CC[C@]12C

The same reaction in each source database:
- VMH LCAT49e: cholesterol + Phosphatidylcholine => cholesterol ester + 1-Dihomo-Linolenoylglycerophosphocholine (20:3, Delta 8, 11, 14), Lysopc A C20:3
